Hemangioblast differentiation enabled by gfi1aa Drer
GO-CAM causal activity model. Organism: Danio rerio.
Gene products: gfi1aa

Activities:
1. activity of gfi1aa [PMID 35096818]
   is causally upstream of or within hemangioblast cell differentiation [PMID 35096818]